Reaction: Dolichyl phosphate D-mannose + G10596 <=> Dolichyl phosphate + G10597
KEGG reaction R06260

## Equation
Dolichyl phosphate D-mannose + G10596 <=> Dolichyl phosphate + G10597

## Pathways
N-Glycan biosynthesis (map00510)
Various types of N-glycan biosynthesis (map00513)
Metabolic pathways (map01100)

## Modules
N-glycan precursor biosynthesis (M00055)

## Enzymes
dolichyl-P-Man:Man7GlcNAc2-PP-dolichol alpha-1,6-mannosyltransferase (EC 2.4.1.260)

## Orthologs
alpha-1,6-mannosyltransferase (ALG12, K03847): human ALG12; budding yeast ALG12; Arabidopsis ALG12

## Comment
ALG12

## Cross-references
RHEA: 29538
